# Ptgdr2, prostaglandin D2 receptor 2 (Rattus norvegicus)

Lipid-related gene in the LIPID MAPS Proteome Database (LMP013311). Gene ID 309212. UniProt Q6XKD3.

Synonyms: Gpr44;
Map Location: 1q43
Function: Receptor for prostaglandin D2 (PGD2). Coupled to the G(i)-protein. Receptor activation may result in pertussis toxin- sensitive decreases in cAMP levels and Ca(2+) mobilization. PI3K signaling is also implicated in mediating PTGDR2 effects. PGD2 induced receptor internalization. CRTH2 internalization can be regulated by diverse kinases such as, PKC, PKA, ADRBK1/GRK2, GPRK5/GRK5 and GRK6. Receptor activation is responsible, at least in part, in immune regulation and allergic/inflammation responses (By similarity)
Ptm: Phosphorylated
Similarity: Belongs to the G-protein coupled receptor 1 family
Subcellular Location: Cell membrane ; Multi-pass membrane protein . Note=Internalized receptors colocalized with RAB11A
Reactome pathways: Class A/1 (Rhodopsin-like receptors); Eicosanoid ligand-binding receptors; G alpha (i) signalling events; GPCR downstream signaling; GPCR ligand binding; Prostanoid ligand receptors; Signaling by GPCR; Signal Transduction
GO function: G-protein coupled receptor activity (ISS); prostaglandin D receptor activity (ISS); prostaglandin F receptor activity (IEA); prostaglandin J receptor activity (IEA)
GO process: adenylate cyclase-inhibiting G-protein coupled receptor signaling pathway (IEA); calcium-mediated signaling (ISS); chemotaxis (ISS); G-protein coupled receptor signaling pathway (ISS); positive regulation of G-protein coupled receptor protein signaling pathway (IEA)
GO component: integral component of membrane (IEA); plasma membrane (IEA)
Domains: G protein-coupled receptor, rhodopsin-like; GPCR, rhodopsin-like, 7TM